Enzymes and binding proteins involved in vitamin A and retinoic acid metabolism
CYP26C1 Is a Hydroxylase of Multiple Active Retinoids and Interacts with Cellular Retinoic Acid Binding Proteins. Guo Zhong, et al. Mol Pharmacol. 2018 May;93(5):489-503. PMC5894800, F1

Enzymes and binding proteins involved in vitamin A and retinoic acid metabolism. Endogenous concentrations of the depicted retinoids in human serum are from prior reports (; ; ) and are shown in parenthesis under each retinoid. For all-trans-retinaldehyde (atRAL) no concentrations in human serum have been reported and hence concentrations in mouse serum are provided. The metabolic pathway is adapted from previous publications (; ). ADH, alcohol dehydrogenase; ALDH, aldehyde dehydrogenase; CRBP, cellular retinol binding protein; LRAT, lecithin retinol acyltransferase; RDH, retinol dehydrogenase; REH, retinyl ester hydrolase.

Text mining of the figure suggests these Homo sapiens genes: SAMD9L, LRAT, CYP26A1, CYP26B1
